L-alanine(in) = L-alanine(out)
Rhea reaction RHEA:70719

Left side:
- L-alanine [L-alanine zwitterion] (inside): CHEBI:57972; formula C3H7NO2, charge 0; SMILES C[C@H]([NH3+])C(=O)[O-]
Right side:
- L-alanine [L-alanine zwitterion] (outside): CHEBI:57972; formula C3H7NO2, charge 0; SMILES C[C@H]([NH3+])C(=O)[O-]
Reaction SMILES (left to right): C[C@H]([NH3+])C(=O)[O-]>>C[C@H]([NH3+])C(=O)[O-]
Status: approved, transport across a membrane, chemically balanced.
Cross-references: Reactome R-HSA-352191.4; Reactome R-HSA-352232.6; Reactome R-HSA-376200.3; MetaCyc TRANS-RXN-399

Enzymes curated in Swiss-Prot (16 proteins, 9 organisms):
- Homo sapiens (Human): SLC38A8, Solute carrier family 38 member 8 (A6NNN8; by similarity); SLC36A4, Neutral amino acid uniporter 4 (Q6YBV0; experimental; PMID:21097500); SFXN1, Sideroflexin-1 (Q9H9B4; experimental; PMID:30442778); SLC38A10, Solute carrier family 38 member 10 (Q9HBR0; physiological direction left-to-right and right-to-left; by similarity)
- Mus musculus (Mouse): Slc38a8, Solute carrier family 38 member 8 (Q5HZH7; experimental; PMID:25451601); Slc38a10, Solute carrier family 38 member 10 (Q5I012; physiological direction left-to-right and right-to-left; experimental; PMID:28593130); Slc36a4, Neutral amino acid uniporter 4 (Q8CH36; by similarity); Sfxn1, Sideroflexin-1 (Q99JR1; by similarity)
- Bos taurus (Bovine): SFXN1, Sideroflexin-1 (Q5E9M8; by similarity)
- Caenorhabditis elegans: sfxn-1.1, Sideroflexin-1.1 (Q09201; by similarity)
- Ovis aries (Sheep): SFXN1, Sideroflexin-1 (B2LU20; by similarity)
- Pongo abelii (Sumatran orangutan) (Pongo pygmaeus abelii): SLC38A10, Solute carrier family 38 member 10 (Q5RC98; physiological direction left-to-right and right-to-left; by similarity)
- Rattus norvegicus (Rat): Slc38a10, Solute carrier family 38 member 10 (E9PT23; physiological direction left-to-right and right-to-left; by similarity); Sfxn1, Sideroflexin-1 (Q63965; by similarity)
- Sus scrofa (Pig): SFXN1, Sideroflexin-1 (A5A761; by similarity)
- Xenopus laevis (African clawed frog): slc36a4, Neutral amino acid uniporter 4 (Q4KL91; by similarity)

Literature: PMID:30442778, PMID:10863037
